A KEGG ortholog group

[Pathways]
* Plant hormone signal transduction (map04075)

[Functional classification]
* KEGG Orthology (KO) > Brite Hierarchies > Protein families: metabolism > Protein kinases
* Enzymes > 2. Transferases > 2.7  Transferring phosphorus-containing groups > 2.7.11  Protein-serine/threonine kinases > 2.7.11.1  non-specific serine/threonine protein kinase
* Protein kinases > Serine/threonine kinases: CMGC group > GSK family [OT]

The ortholog described above: shaggy-related protein kinase (protein brassinosteroid insensitive 2)
KEGG ortholog K14502
Symbol: ASK6_7_9, BIN2
EC: 2.7.11.1

[Genes in model organisms]
* Arabidopsis thaliana (thale cress): GSK1, SKdZeta, BIN2
* Oryza sativa japonica (Japanese rice): 4327089, 4328830, GSK2, GSK4

[References]
* Yoo MJ et al. Phylogenetic diversification of glycogen synthase kinase 3/SHAGGY-like kinase genes in plants. BMC Plant Biol 6:3 (2006) doi:10.1186/1471-2229-6-3
* Zhao J et al. Two putative BIN2 substrates are nuclear components of brassinosteroid signaling. Plant Physiol 130:1221-9 (2002) doi:10.1104/pp.102.010918
* Liu X et al. Brassinosteroids regulate pavement cell growth by mediating BIN2-induced microtubule stabilization. J Exp Bot 69:1037-1049 (2018) doi:10.1093/jxb/erx467
